Caption: Components of the two mTOR complexes. mTORC1 is composed of mTOR, mLST8, raptor and PRAS40, and is sensitive to rapamycin. Besides mLST8, the rapamycin-insensitive mTORC2 complex contains mTOR in association with rictor, mSIN1 and PRR5.
Paper: Signaling Specificity in the Akt Pathway in Biology and Disease. Alex Toker, et al. Adv Biol Regul. ;0:28-38. PMC4062840, Figure 3
Pathway figure: Components of the two mTOR complexes
